Pathway figure: Invariant NKT (iNKT) cell activity within the tumor microenvironment (TME)
Paper: Novel Approaches to Exploiting Invariant NKT Cells in Cancer Immunotherapy. Benjamin J. Wolf, et al. Front Immunol. 2018;9:384. PMC5845557, Figure 2
Text mining of the figure suggests these Homo sapiens genes: CD1D, TAM, GZMB, APC, IFNG

Caption: Invariant NKT (iNKT) cell activity within the tumor microenvironment (TME). iNKT cells can function within the TME via direct or indirect interactions with tumor cells. (A) In the direct activation pathway, iNKT cells recognize lipid-CD1d complexes on the surface of tumor cells and then directly mediate killing of tumor cells. By making inflammatory cytokines like IFNγ, this also helps TME-resident NK cells perform their anti-tumor cell effector functions (, , , , ). (B) In the indirect activation pathway, iNKT cells recognize lipid-CD1d complexes on the surface of TME-resident antigen presenting cells (APCs) or tissue-associated macrophages (TAMs) (). This interaction leads to iNKT cell-mediated killing of immunosuppressive TAMs, leading to a less immunosuppressive environment where tumor-infiltrating NK cells can better perform their functions. Alternately, if the CD1d is on the surface of a TME-resident APC, the iNKT cell can activate that APC and stimulate production of IL-12, helping resident effector cells like NK cells overcome the immunosuppressive state of the tumor ().
